# IMPDH2
Organism: Homo sapiens
Identifier: P12268
Protein name: Inosine-5'-monophosphate dehydrogenase 2

Regulation collected from pathway and interaction resources:
1. AKT1 (RAC-alpha serine/threonine-protein kinase) activates IMPDH2 [HPRD, InnateDB, Lit-BM-17, PhosphoPoint, SIGNOR, SPIKE; PMID 10930578, 16713569]
2. Signalling regulators without a cited paper, each acts on IMPDH2: CDK2 [HPRD, PhosphoSite, iPTMnet, phosphoELM]
3. MYC (Myc proto-oncogene protein) induces transcription of IMPDH2 [Pavlidis2021, SIGNOR; PMID 18628958, 18677108]
4. ATF2 (Cyclic AMP-dependent transcription factor ATF-2) induces transcription of IMPDH2 [GEREDB, RegNetwork, TRED, TRRUST, DoRothEA confidence A; PMID 9278455]
5. EGR1 (Early growth response protein 1) induces transcription of IMPDH2 [PAZAR, RegNetwork, TRED, TRRUST, DoRothEA confidence A; PMID 7896827]
6. NR1I2 (Nuclear receptor subfamily 1 group I member 2) induces transcription of IMPDH2 [HTRI, HTRIdb, DoRothEA confidence D; PMID 19129222]
7. SP1 (Transcription factor Sp1) induces transcription of IMPDH2 [RegNetwork, TRED, TRRUST, DoRothEA confidence A; PMID 7896827]
8. TFAP2A (Transcription factor AP-2-alpha) induces transcription of IMPDH2 [TRRUST, DoRothEA confidence D; PMID 7896827]
9. hsa-miR-34a targets the mRNA of IMPDH2 [miRTarBase; PMID 22301190]
10. 153241 inhibits IMPDH2 [SIGNOR; PMID 11288107]
11. 5388925 inhibits IMPDH2 [SIGNOR; PMID 28076787]
12. Small molecules without a cited paper, each acts on IMPDH2: 2723601 [CancerDrugsDB]
13. Phosphorylation at Ser122 by CDK2 [HPRD, PhosphoSite, phosphoELM]
14. Binding partners, no direction known: ANKRD9 [BioGRID, HINT; PMID 31337707, 30293565, 33961781]; CPLANE2 [HuRI, IntAct; PMID 25416956, 32296183]; IMPDH1 [HINT, HuRI; PMID 33961781]; PIAS4 [HPRD, SPIKE; PMID 15383276, 16713569]; UBQLN4 [HPRD, SPIKE; PMID 16713569]

Intercellular roles and location: extracellular, intracellular, receptor
SIGNOR pathways: Nucleotide Biosynthesis